AKT2 activation leading to hepatic steatosis
Adverse outcome pathway 62, AOP-Wiki. Short name: AKT2 activation to steatosis

Events in order:
1. Molecular initiating event: systemic inflammation leading to hepatic steatosis [organ level]
2. Key event: Activation, AKT2 [molecular level]
3. Key event: Activation, SREBF1 [molecular level]
4. Adverse outcome: Increase, Liver steatosis [organ level]

Causal links:
- systemic inflammation leading to hepatic steatosis -> Activation, AKT2 (non-adjacent)
- Activation, AKT2 -> Activation, SREBF1 (non-adjacent)
- Activation, SREBF1 -> Increase, Liver steatosis (non-adjacent)

Regulatory relevance (Increase, Liver steatosis):
Steatosis is a regulatory endpoint and has been used as an endpoint in many US EPA assessments, including IRIS assessments.